midostaurin
Rattus norvegicus, Comparative Toxicogenomics Database, MeSH C059539

Interactions in context:
- midostaurin inhibits the reaction [AGT protein results in increased abundance of Epoprostenol] (PMID 14613874)
- midostaurin inhibits the reaction [Tetradecanoylphorbol Acetate results in increased expression of PTGS2 protein] (PMID 14613874)

Effects on cell and tissue processes:
- midostaurin results in increased activation of cysteine-type endopeptidase activity involved in apoptotic process, in Hepatocytes, Cells, Cultured (PMID 29655783)
